Reaction: H2O + Acceptor + Ethylbenzene <-> Reduced acceptor + (S)-1-Phenylethanol (SABIO-RK)
Pathways: Degradation of aromatic compounds; Ethylbenzene degradation; Metabolic pathways; Microbial metabolism in diverse environments
KEGG Reaction: R05745